3-deoxy-D-manno-octulosonate biosynthesis in Rickettsia prowazekii (strain Madrid E)

Class: Carbohydrate biosynthesis

Sub-pathway: 3-deoxy-D-manno-octulosonate from D-ribulose 5-phosphate
Step 2 of 3: 2-dehydro-3-deoxyphosphooctonate aldolase, gene kdsA (RP062), UniProt Q9ZE84, EC 2.5.1.55
  D-arabinose 5-phosphate + phosphoenolpyruvate + H2O = 3-deoxy-alpha-D-manno-2-octulosonate-8-phosphate + phosphate [RHEA:14053]
  Location: Cytoplasm
